Nfkbia: innate immunity interactions
Curated in InnateDB. Organism: Mus musculus.

- BTRC physically interacts with Nfkbia (physical interaction). anti tag coimmunoprecipitation, kidney cell line, PMID 15143182
- Chuk interacts with Nfkbia (physical association). coimmunoprecipitation, fibroblast, embryonic fibroblast cell line, PMID 14636585; coimmunoprecipitation, PMID 16051172; coimmunoprecipitation, PMID 15071597; unspecified method, PMID 15989949
- Complex of 3 interactors (physical association). coimmunoprecipitation, fibroblast, embryonic fibroblast cell line, PMID 14636585
- Complex of 3 interactors (physical association; Nfkbia dna). chromatin immunoprecipitation assay, PMID 20685965
- Complex of 4 interactors (physical association). anti bait coimmunoprecipitation, myenteric plexus, PMID 23994200
- Complex of 4 interactors (physical association). coimmunoprecipitation, fibroblast, embryonic fibroblast cell line, PMID 14636585
- DNAJA3 physically interacts with Nfkbia (physical interaction). gst pull down, kidney cell line, PMID 15601829
- Hey1 physically interacts with Nfkbia (physical interaction; Hey1 dna). chromatin immunoprecipitation assays, fibroblast, fibroblast cell line, PMID 15536134
- Nfkbia interacts with Nfkb1 (physical association; Nfkbia dna). chromatin immunoprecipitation assay, monocyte, bone marrow, PMID 21343618
- Nfkbia interacts with Vdr (physical association). chromatin immunoprecipitation assays, fibroblast, embryonic fibroblast cell line, PMID 19931640
- Nfkbia physically interacts with Btrc (physical interaction). coimmunoprecipitation, kidney cell line, PMID 10497169; anti tag coimmunoprecipitation, kidney cell line, PMID 15922723; enzymatic study, PMID 10097128
- Nfkbia physically interacts with Ccl5 (physical interaction; Ccl5 dna). chromatin immunoprecipitation assays, fibroblast, fibroblast cell line, PMID 16931600
- Nfkbia physically interacts with Hes1 (physical interaction; Hes1 dna). chromatin immunoprecipitation assays, fibroblast, fibroblast cell line, PMID 15536134
- Nfkbia physically interacts with Hspa4 (physical interaction). coimmunoprecipitation, brain, PMID 17473852
- Nfkbia physically interacts with Il6 (physical interaction; Il6 dna). chromatin immunoprecipitation assays, fibroblast, fibroblast cell line, PMID 16931600
- Nfkbia physically interacts with Irak1 (physical interaction). chromatin immunoprecipitation assays, macrophage, ascites, PMID 18276832
- Nfkbia physically interacts with Rel (physical interaction). coimmunoprecipitation, B cell, B-lymphoma cell line, PMID 15671248; coimmunoprecipitation, T cell, spleen, PMID 16226509
- Nfkbia physically interacts with Relb (physical interaction). chromatin immunoprecipitation assays, dendritic cell, bone marrow, PMID 15470505
- Nfkbia physically interacts with Ube2i (physical interaction). gst pull down, PMID 9223278
- Phosphorylation of Nfkbia by IKBKB (phosphorylation; Nfkbia as enzyme target, IKBKB as enzyme). in-gel kinase assay, kidney cell line, PMID 15601829
- Phosphorylation of Nfkbia by CHUK (phosphorylation reaction; CHUK as enzyme, Nfkbia as enzyme target). in-gel kinase assay, PMID 20200270
- Rela interacts with Nfkbia (physical association). two hybrid, PMID 15102471; anti bait coimmunoprecipitation, PMID 18401342; coimmunoprecipitation, fibroblast, embryonic fibroblast cell line, PMID 19931640; affinity chromatography technology, PMID 20634424; affinity chromatography technology, PMID 21098220; affinity chromatography technology, PMID 16928772; affinity chromatography technology, PMID 16163708; anti bait coimmunoprecipitation, PMID 20634424; anti bait coimmunoprecipitation, PMID 20740013; anti bait coimmunoprecipitation, PMID 23850221
- Rela physically interacts with Nfkbia (physical interaction). chromatin immunoprecipitation assays, fibroblast, embryonic fibroblast cell line, PMID 16166627; chromatin immunoprecipitation assays, dendritic cell, bone marrow, PMID 15470505; chromatin immunoprecipitation assays, macrophage, ascites, PMID 18276832
- Rela physically interacts with Nfkbia (physical interaction). coimmunoprecipitation, fibroblast, embryonic fibroblast cell line, PMID 10801847; coimmunoprecipitation, lymphocyte, bone marrow cell line, PMID 10400699; coimmunoprecipitation, epithelial cell, skin, PMID 16163708; two hybrid, PMID 9405619; coimmunoprecipitation, T cell, spleen, PMID 16226509
- Tnfaip3 physically interacts with Nfkbia (physical interaction). chromatin immunoprecipitation assays, fibroblast, fibroblast cell line, PMID 16931600